Data on one enzyme class from the literature (BRENDA)
Reaction: S-adenosyl-L-methionine + 7-[(3S)-3-amino-3-carboxypropyl]wyosine37 in tRNAPhe = S-adenosyl-L-homocysteine + 7-[(3S)-3-amino-3-(methoxycarbonyl)propyl]wyosine37 in tRNAPhe
Natural substrates and products in Saccharomyces cerevisiae: 2 S-adenosyl-L-methionine + 7-((3S)-3-amino-3-carboxypropyl)wyosine + CO2 -> 2 S-adenosyl-L-homocysteine + wybutosine [Suzuki 2009]; 2 S-adenosyl-L-methionine + 7-((3S)-3-amino-3-carboxypropyl)wyosine + CO2; comment, then products: BY4742 2 S-adenosyl-L-homocysteine + wybutosine [Suzuki 2009]; S-adenosyl-L-methionine + 7-[(3S)-3-amino-3-carboxypropyl]wyosine72 in tRNA -> S-adenosyl-L-homocysteine + wybutosine72 in tRNAPhe [Kato 2011]
Substrates and products in Saccharomyces cerevisiae: the enzyme catalyzes methylation of the carboxyl group of the methionine moiety in wybutosine-72 to convert it to wybutosine-58. TYW4 is a bifunctional enzyme to synthesize wybutosine by catalyzing methylation and methoxycarbonylation of wybutosine -72 [Noma 2006]; S-adenosyl-L-methionine + 7-[(3S)-3-amino-3-carboxypropyl]wyosine58 in tRNA -> S-adenosyl-L-homocysteine + wybutosine58 in tRNA [Noma 2006]; S-adenosyl-L-methionine + 7-[(3S)-3-amino-3-carboxypropyl]wyosine72 in tRNA -> S-adenosyl-L-homocysteine + wybutosine72 in tRNAPhe [Noma 2006]; 2 S-adenosyl-L-methionine + 7-((3S)-3-amino-3-carboxypropyl)wyosine + CO2 -> 2 S-adenosyl-L-homocysteine + wybutosine [Suzuki 2009]; 2 S-adenosyl-L-methionine + 7-((3S)-3-amino-3-carboxypropyl)wyosine + CO2 -> BY4742 2 S-adenosyl-L-homocysteine + wybutosine [Suzuki 2009]
Cofactors in Saccharomyces cerevisiae: S-adenosyl-L-methionine [Noma 2006]; S-adenosyl-L-methionine dependent on [Suzuki 2009]
Variants in Saccharomyces cerevisiae: R88A inactive [Suzuki 2009]
Subunits in Saccharomyces cerevisiae: homodimer 2 * 72430, sedimentation velocity analytical ultracentrifugation [Suzuki 2009]; homodimer 2 * 80022, calculated from amino acid sequence [Suzuki 2009]
Molecular weight in Saccharomyces cerevisiae: 72430 2 * 72430, sedimentation velocity analytical ultracentrifugation [Suzuki 2009]; 80022 2 * 80022, calculated from amino acid sequence [Suzuki 2009]
Crystal structure in Saccharomyces cerevisiae: apoenzyme and enzyme bound to S-adenosyl-L-methionine or S-adenosyl-L-homocysteine, sitting drop vapor diffusion method, using 200 mM ammonium citrate (pH 7.0), 10 mM HEPES (pH 7.5), 20% (w/v) PEG3,350, 20 mM sodium citrate, and 1% (v/v) 2-propanol or microseeding method using 200 mM ammonium citrate (pH 7.0) and 20% (w/v) PEG3350 [Suzuki 2009]
Cloning in Saccharomyces cerevisiae: expressed in Escherichia coli BL21(DE3) CodonPlus cells [Suzuki 2009]
Purification in Saccharomyces cerevisiae: Ni+-chelating column chromatography [Noma 2006]; Ni-NTA column chromatography, Resource Q column chromatography, and Superdex 200 gel filtration [Suzuki 2009]
Natural substrates and products in Saccharomyces cerevisiae BY4742: S-adenosyl-L-methionine + 7-[(3S)-3-amino-3-carboxypropyl]wyosine72 in tRNA -> S-adenosyl-L-homocysteine + wybutosine72 in tRNAPhe [Kato 2011]
Substrates and products in Saccharomyces cerevisiae BY4742: the enzyme catalyzes methylation of the carboxyl group of the methionine moiety in wybutosine-72 to convert it to wybutosine-58. TYW4 is a bifunctional enzyme to synthesize wybutosine by catalyzing methylation and methoxycarbonylation of wybutosine -72 [Noma 2006]; S-adenosyl-L-methionine + 7-[(3S)-3-amino-3-carboxypropyl]wyosine58 in tRNA -> S-adenosyl-L-homocysteine + wybutosine58 in tRNA [Noma 2006]; S-adenosyl-L-methionine + 7-[(3S)-3-amino-3-carboxypropyl]wyosine72 in tRNA -> S-adenosyl-L-homocysteine + wybutosine72 in tRNAPhe [Noma 2006]

Enzyme: EC 2.1.1.290: tRNAPhe [7-(3-amino-3-carboxypropyl)wyosine37-O]-methyltransferase.
Class: Transferases > Transferring one-carbon groups > Methyltransferases
Synonyms: tRNA yW-synthesizing enzyme 4, tRNA-yW synthesizing enzyme-4, tRNA-yW synthesizing protein 4, TYW4, YOL141w
MetaCyc pathways: wybutosine biosynthesis
Protein in Saccharomyces cerevisiae: studied in [Noma 2006, de Crecy-Lagard 2010, Kato 2011]; PPM2 (Q08282) [Suzuki 2009]
Names used in Saccharomyces cerevisiae: tRNA-yW synthesizing protein 4 [Noma 2006]; TYW4 [Noma 2006, de Crecy-Lagard 2010, Suzuki 2009, Kato 2011]; YOL141w [Noma 2006]; tRNA-yW synthesizing enzyme-4 [Suzuki 2009]; tRNA yW-synthesizing enzyme 4 [Kato 2011]
Protein in Saccharomyces cerevisiae BY4742: studied in [Noma 2006, de Crecy-Lagard 2010, Kato 2011]

References:
[Noma 2006] Noma, A.; Kirino, Y.; Ikeuchi, Y.; Suzuki, T. Biosynthesis of wybutosine, a hyper-modified nucleoside in eukaryotic phenylalanine tRNA (2006), EMBO J., 25, 2142-2154.
[de Crecy-Lagard 2010] de Crecy-Lagard, V.; Brochier-Armanet, C.; Urbonavicius, J.; Fernandez, B.; Phillips, G.; Lyons, B.; Noma, A.; Alvarez, S.; Droogmans, L.; Armengaud, J.; Grosjean, H. Biosynthesis of wyosine derivatives in tRNA: an ancient and highly diverse pathway in Archaea (2010), Mol. Biol. Evol., 27, 2062-2077.
[Suzuki 2009] Suzuki, Y.; Noma, A.; Suzuki, T.; Ishitani, R.; Nureki, O. Structural basis of tRNA modification with CO2 fixation and methylation by wybutosine synthesizing enzyme TYW4 (2009), Nucleic Acids Res., 37, 2910-2925.
[Kato 2011] Kato, M.; Araiso, Y.; Noma, A.; Nagao, A.; Suzuki, T.; Ishitani, R.; Nureki, O. Crystal structure of a novel JmjC-domain-containing protein, TYW5, involved in tRNA modification (2011), Nucleic Acids Res., 39, 1576-1585.